preQ1-II regulon
Streptococcus sanguinis SK36, RegPrecise 3

Biological process: Queuosine biosynthesis
Effector: Pre-queuosine
Regulator family: RF01054
Regulog: preQ1-II - Streptococcaceae
Regulator type: RNA regulatory element
Size: 1 genes in 1 operons
Method: comparative genomics reconstruction; positions are relative to the first gene's start codon

Regulated operons:
- queT. Element: GTGGGGGAATCAACT... at -105 (score 80.5). Genes: queT (SSA_1485): Substrate-specific component QueT (COG4708) of predicted queuosine-regulated ECF transporter.
